Reduced, Swimming performance leads to Increased Mortality
Key event relationship 2212, AOP-Wiki
Upstream event: Reduced, Swimming performance
Downstream event: Increased Mortality

Taxa (evidence): zebrafish (moderate), fathead minnow (moderate)
Life stages: Adult (moderate), Juvenile (moderate), Larvae (moderate)
Sex: Unspecific (moderate)

Part of:
- Deiodinase 2 inhibition leading to increased mortality via reduced posterior swim bladder inflation (AOP 155)
- Deiodinase 2 inhibition leading to increased mortality via reduced anterior swim bladder inflation (AOP 156)
- Deiodinase 1 inhibition leading to increased mortality via reduced posterior swim bladder inflation (AOP 157)
- Deiodinase 1 inhibition leading to increased mortality via reduced anterior swim bladder inflation (AOP 158)
- Thyroperoxidase inhibition leading to increased mortality via reduced anterior swim bladder inflation (AOP 159)

Description:
Reduced swimming performance is likely to affect essential endpoints such as predator avoidance, feeding behaviour and reproduction in taxa that rely on swimming to support these vital behaviours. These parameters are biologicaly plausible to affect survival, especially in a non-laboratory environment where food is scarce and predators are abundant.

Weight of evidence:
A direct relationship between reduced swimming performance and reduced survival is difficult to establish. There is however a lot of indirect evidence linking reduced swim bladder inflation to reduced survival (https://aopwiki.org/relationships/2213), which can be plausibly assumed to be related to reduced swimming performance.
For example, all zebrafish larvae that failed to inflate the posterior chamber after exposure to 2 mg/L iopanoic acid (IOP), died by the age of 9 dpf (Stinckens et al., 2020). Since larvae from the same group that were able to inflate the posterior chamber survived and the test was performed in the laboratory in optimal conditions, it is plausible to assume that the cause of death was the inability to swim and find food due to the failure to inflate the posterior swim bladder chamber.

Biological plausibility:
Reduced swimming performance is likely to affect essential endpoints such as predator avoidance, feeding behaviour and reproduction. These parameters are biologicaly plausible to affect survival, especially in a non-laboratory environment where food is scarce and predators are abundant.

Empirical evidence:
A direct relationship between reduced swimming performance and reduced survival is difficult to establish. There is however a lot of indirect evidence linking reduced swim bladder inflation to reduced survival (see non-adjacent KER 1041), which can be plausibly assumed to be related to reduced swimming performance.
For example, all zebrafish larvae that failed to inflate the posterior chamber after exposure to 2 mg/L iopanoic acid (IOP), died by the age of 9 dpf (Stinckens et al., 2020). Since larvae from the same group that were able to inflate the posterior chamber survived and the test was performed in the laboratory in optimal conditions, it is plausible to assume that the cause of death was the inability to swim and find food due to the failure to inflate the posterior swim bladder chamber.

Uncertainties and inconsistencies:
A direct relationship between reduced swimming performance and reduced survival is difficult to establish in a laboratory environment where food is abundant and there are no predators.

Quantitative understanding:
Quantitative understanding of this linkage is currently limited.

Time scale:
Reduced swimming performance is not expected to immediately lead to mortality. Depending on the extent of the reduction in swimming performance and depending on the cause of death (e.g., starvation due to the inability to find food, being caught by a predator) the lag time may vary.
As an example, Stinckens et al. (2020) found that zebrafish larvae that failed to inflate the swim bladder at 5 dpf and did not manage to inflate it during the days afterwards died by the age of 9 dpf. Since zebrafish initiate exogenous feeding around 5 dpf when the yolk is almost completely depleted, there was a lag period of around 4 days after which reduced feeding resulted in mortality. Obviously, in a laboratory setup there is no increased risk of being caught by a predator.

Taxonomic applicability:
Importance of swimming performance on survival is generally applicable to all hatched fish across life stages and sexes and to other taxa that rely on swimming to support vital behaviours.

References:
Stinckens, E., Vergauwen, L., Blackwell, B.R., Anldey, G.T., Villeneuve, D.L., Knapen, D., 2020. Effect of Thyroperoxidase and Deiodinase Inhibition on Anterior Swim Bladder Inflation in the Zebrafish. Environmental Science & Technology 54, 6213-6223.